kotanin biosynthetic gene cluster from Aspergillus niger CBS 513.88 (MIBiG BGC0003126)

Organism: Aspergillus niger CBS 513.88 (NCBI taxon 425011)
Biosynthetic class: PKS, Type II aromatic
Locus: AM270096.1, positions 1-17000. Evidence linking the locus to the compound: Knock-out studies [doi:10.1002/anie.201203603]
Annotation: completeness complete, quality high, entry pending.

Compounds
kotanin: also called 8'-bicoumarins, 5'-dimethyl-2H, 7'-tetramethoxy-5, 7, (+)-4, 2'-dione , 2'H-8, 8, 4', 8'-bichromene-2; C24H22O8, 438.1314 Da; class Polycyclic polyketide; SMILES CC1=CC(=C(C2=C1C(=CC(=O)O2)OC)C3=C(C=C(C4=C3OC(=O)C=C4OC)C)OC)OC; structure evidence: MS/MS [doi:10.1002/anie.201203603]; database ids pubchem:34059, chebi:64454

Genes, in cluster order
ktnA (An04g09510, CAK47958.1; 303 aa, + strand): methyltransferase. predicted role: biosynthetic, additional
ktnB (An04g09520, CAK47959.1; 413 aa, - strand): O-methyltransferase. predicted role: biosynthetic, additional; EC 2.1.1.-
ktnS (An04g09530, CAK47960.1; 1663 aa, + strand): polyketide synthase. predicted role: biosynthetic; domain order SAT - PKS_KS(Iterative-KS) - PKS_AT - PT - PP-binding; EC 2.3.1.-
ktnC (An04g09540, CAK47961.1; 420 aa, - strand): cytochrome P450 monooxygenase. predicted role: biosynthetic, additional; domains p450; EC 1.14.15.3
ktnD (An04g09550, CAK47962.1; 608 aa, - strand): FAD-binding monooxygenase. predicted role: biosynthetic, additional; domains Pyr_redox_2; EC 1.14.13.-

References: doi:10.1002/anie.201203603